# Ctbp1-Glis2-Hdac3 complex
Organism: Mus musculus
Source: CORUM 5.0

Subunits:
1. Ctbp1
2. Glis2
3. Hdac3